Type: synthetic organic

Targets:
- D2 receptor [DRD2] (antagonist; pKi 7.1; human; PMID 30974107)
- D3 receptor [DRD3] (antagonist; pKi 9.5; human; PMID 30974107)

Ligand: R-VK4-40